Glutathione
Pagrus major, Comparative Toxicogenomics Database, MeSH D005978

Interactions in context:
- GSTA1 protein affects the metabolism of Glutathione (PMID 15946636)
- GSTA2 protein affects the metabolism of Glutathione (PMID 15946636)
